Pathway: 7,8-dihydroneopterin triphosphate biosynthesis
Organism: Bacillus anthracis (strain A0248)

Class: Cofactor biosynthesis

Sub-pathway: 7,8-dihydroneopterin triphosphate from GTP
Step 1 of 1: GTP cyclohydrolase 1, gene folE (BAA_1601), UniProt C3P598, EC 3.5.4.16
  GTP + H2O = 7,8-dihydroneopterin 3'-triphosphate + formate + H(+) [RHEA:17473]
  Evidence for the pathway: by sequence model
